# SLC6A15
Organism: Homo sapiens
Identifier: Q9H2J7
Protein name: Sodium-dependent neutral amino acid transporter B(0)AT2

Regulation collected from pathway and interaction resources:
1. AR (Androgen receptor) regulates transcription of SLC6A15 [HTRIdb; PMID 20610535]
2. FOXP3 (Forkhead box protein P3) regulates transcription of SLC6A15 [HTRIdb; PMID 20554955]

Intercellular roles and location: cell surface, intracellular, receptor, transmembrane, transporter